Curated chemical-gene interactions, Comparative Toxicogenomics Database
Organism: Mus musculus

The compound results in increased expression of protein:
- Ccl2, Ccl3, Ccl5, Cxcl1, Cxcl2, Tnf (PMID 12444156)
- Il1b, Il6 (PMID 20383154)
- Nos2, Ptgs2 (PMID 26418808)

The compound results in increased secretion of protein:
- Il1b, Tgfb1, Tnf (PMID 16368644)
- Il10 (PMID 29499192)

The compound results in increased phosphorylation of protein:
- Akt1, Mapk1, Mapk3 (PMID 26418808)

The compound results in increased expression of mRNA:
- Gpr132, Gpr4, Gpr65 (PMID 19602228)

The compound results in decreased expression of protein:
- Il1a (PMID 12182845)
- Oprm1 (PMID 30763598)

The compound results in decreased activity of protein:
- Cat (PMID 26418808)

Interactions in context:
- fucoxanthin inhibits the reaction [the compound results in increased phosphorylation of AKT1 protein] (PMID 26418808)
- ANXA1 protein affects the susceptibility to the compound (PMID 12475898)
- ANXA1 protein affects the susceptibility to [Dexamethasone co-treated with the compound] (PMID 12475898)
- fucoxanthin inhibits the reaction [the compound results in decreased activity of CAT protein] (PMID 26418808)
- 5S,12R,18R-trihydroxy-6Z,8E,10E,14Z,16E-eicosapentaenoic acid inhibits the reaction [the compound results in increased expression of CCL2 protein] (PMID 20383154)
- 5S,12R,18R-trihydroxy-6Z,8E,10E,14Z,16E-eicosapentaenoic acid inhibits the reaction [the compound results in increased expression of CCL3 protein] (PMID 20383154)
- GAL protein results in decreased susceptibility to the compound (PMID 17999197)
- indole-3-guanylhydrazone hydrochloride promotes the reaction [the compound results in increased secretion of IL10 protein] (PMID 29499192)
- Indomethacin promotes the reaction [the compound results in increased secretion of IL10 protein] (PMID 29499192)
- the compound inhibits the reaction [Morphine results in decreased expression of IL1A protein] (PMID 12182845)
- Dexamethasone inhibits the reaction [the compound inhibits the reaction [Morphine results in decreased expression of IL1A protein]] (PMID 12182845)
- Dexamethasone inhibits the reaction [Morphine inhibits the reaction [the compound results in decreased expression of IL1A protein]] (PMID 12182845)
- Morphine inhibits the reaction [the compound results in decreased expression of IL1A protein] (PMID 12182845)
- Naloxone inhibits the reaction [the compound inhibits the reaction [Morphine results in decreased expression of IL1A protein]] (PMID 12182845)
- Naloxone inhibits the reaction [Morphine inhibits the reaction [the compound results in decreased expression of IL1A protein]] (PMID 12182845)
- 5S,12R,18R-trihydroxy-6Z,8E,10E,14Z,16E-eicosapentaenoic acid inhibits the reaction [the compound results in increased expression of IL1B protein] (PMID 20383154)
- indole-3-guanylhydrazone hydrochloride inhibits the reaction [the compound results in increased secretion of IL1B protein] (PMID 29499192)
- Indomethacin inhibits the reaction [the compound results in increased secretion of IL1B protein] (PMID 29499192)
- 5S,12R,18R-trihydroxy-6Z,8E,10E,14Z,16E-eicosapentaenoic acid inhibits the reaction [the compound results in increased expression of IL6 protein] (PMID 20383154)
- fucoxanthin inhibits the reaction [the compound results in increased phosphorylation of MAPK1 protein] (PMID 26418808)
- Indomethacin inhibits the reaction [the compound results in increased phosphorylation of MAPK1 protein] (PMID 26418808)
- fucoxanthin inhibits the reaction [the compound results in increased phosphorylation of MAPK3 protein] (PMID 26418808)
- Indomethacin inhibits the reaction [the compound results in increased phosphorylation of MAPK3 protein] (PMID 26418808)
- [Methylnitrosourea co-treated with the compound] results in increased expression of MT1 protein (PMID 15928667)
- fucoxanthin inhibits the reaction [the compound results in increased expression of NOS2 protein] (PMID 26418808)
- Indomethacin inhibits the reaction [the compound results in increased expression of NOS2 protein] (PMID 26418808)
- fucoxanthin inhibits the reaction [the compound results in increased expression of PTGS2 protein] (PMID 26418808)
- Indomethacin inhibits the reaction [the compound results in increased expression of PTGS2 protein] (PMID 26418808)
- SSTR4 results in decreased susceptibility to the compound (PMID 19622729)
- 5S,12R,18R-trihydroxy-6Z,8E,10E,14Z,16E-eicosapentaenoic acid inhibits the reaction [the compound results in increased expression of TNF protein] (PMID 20383154)
- diaoxinxuekang inhibits the reaction [the compound results in increased expression of TNF protein] (PMID 26571085)
- indole-3-guanylhydrazone hydrochloride inhibits the reaction [the compound results in increased secretion of TNF protein] (PMID 29499192)
- Indomethacin inhibits the reaction [the compound results in increased secretion of TNF protein] (PMID 29499192)

Effects on cell and tissue processes:
- 6-methyl-3-(2-nitro-1-(thiophen-2-yl)propyl)-2-phenyl-1H-indole inhibits the reaction [the compound results in increased behavioral response to chemical pain], in Foot (PMID 26052038)
- AM 251 inhibits the reaction [Resveratrol inhibits the reaction [the compound results in increased behavioral response to chemical pain]], in Animal Structures, Foot (PMID 30763598)
- anandamide promotes the reaction [Resveratrol inhibits the reaction [the compound results in increased behavioral response to chemical pain]], in Animal Structures, Foot (PMID 30763598)
- the compound results in increased behavioral response to chemical pain, in Animal Structures, Foot (PMID 30763598)
- the compound results in increased behavioral response to chemical pain, in Foot (PMID 26052038)
- [the compound results in increased detection of mechanical stimulus involved in sensory perception of pain] which results in increased behavioral response to chemical pain, in Foot (PMID 26052038)
- [the compound results in increased detection of temperature stimulus involved in sensory perception of pain] which results in increased behavioral response to chemical pain, in Foot (PMID 26052038)
- clocinnamox inhibits the reaction [Resveratrol inhibits the reaction [the compound results in increased behavioral response to chemical pain]], in Animal Structures, Foot (PMID 30763598)
- JZL 184 promotes the reaction [Resveratrol inhibits the reaction [the compound results in increased behavioral response to chemical pain]], in Animal Structures, Foot (PMID 30763598)
- methyl arachidonylfluorophosphonate promotes the reaction [Resveratrol inhibits the reaction [the compound results in increased behavioral response to chemical pain]], in Animal Structures, Foot (PMID 30763598)
- N-(2-methyl-3-hydroxyphenyl)-5,8,11,14-eicosatetraenamide promotes the reaction [Resveratrol inhibits the reaction [the compound results in increased behavioral response to chemical pain]], in Animal Structures, Foot (PMID 30763598)
- Naloxone inhibits the reaction [Resveratrol inhibits the reaction [the compound results in increased behavioral response to chemical pain]], in Animal Structures, Foot (PMID 30763598)
- Resveratrol inhibits the reaction [the compound results in increased behavioral response to chemical pain], in Animal Structures, Foot (PMID 30763598)
- Rimonabant inhibits the reaction [6-methyl-3-(2-nitro-1-(thiophen-2-yl)propyl)-2-phenyl-1H-indole inhibits the reaction [the compound results in increased behavioral response to chemical pain]], in Foot (PMID 26052038)
- Rimonabant inhibits the reaction [6-methyl-3-(2-nitro-1-(thiophen-2-yl)propyl)-2-phenyl-1H-indole inhibits the reaction [[the compound results in increased behavioral response to chemical pain] which results in increased detection of mechanical stimulus involved in sensory perception of pain]], in Foot (PMID 26052038)
- Rimonabant inhibits the reaction [6-methyl-3-(2-nitro-1-(thiophen-2-yl)propyl)-2-phenyl-1H-indole inhibits the reaction [[[the compound results in increased behavioral response to chemical pain] which results in increased detection of mechanical stimulus involved in sensory perception of pain] which results in increased behavioral response to pain]], in Foot (PMID 26052038)
- Rimonabant inhibits the reaction [6-methyl-3-(2-nitro-1-(thiophen-2-yl)propyl)-2-phenyl-1H-indole inhibits the reaction [[the compound results in increased behavioral response to chemical pain] which results in increased detection of temperature stimulus involved in sensory perception of pain]], in Foot (PMID 26052038)
- Rimonabant inhibits the reaction [6-methyl-3-(2-nitro-1-(thiophen-2-yl)propyl)-2-phenyl-1H-indole inhibits the reaction [[[the compound results in increased behavioral response to chemical pain] which results in increased detection of temperature stimulus involved in sensory perception of pain] which results in increased behavioral response to pain]], in Foot (PMID 26052038)
- 6-methyl-3-(2-nitro-1-(thiophen-2-yl)propyl)-2-phenyl-1H-indole inhibits the reaction [[the compound results in increased detection of mechanical stimulus involved in sensory perception of pain] which results in increased behavioral response to pain], in Foot (PMID 26052038)
- 6-methyl-3-(2-nitro-1-(thiophen-2-yl)propyl)-2-phenyl-1H-indole inhibits the reaction [[the compound results in increased detection of temperature stimulus involved in sensory perception of pain] which results in increased behavioral response to pain], in Foot (PMID 26052038)
- 6-methyl-3-(2-nitro-1-(thiophen-2-yl)propyl)-2-phenyl-1H-indole inhibits the reaction [the compound results in increased detection of mechanical stimulus involved in sensory perception of pain], in Foot (PMID 26052038)
- the compound results in increased detection of mechanical stimulus involved in sensory perception of pain, in Foot (PMID 23795810, 26052038)
- citronellal inhibits the reaction [the compound results in increased detection of mechanical stimulus involved in sensory perception of pain], in Foot (PMID 23795810)
- 6-methyl-3-(2-nitro-1-(thiophen-2-yl)propyl)-2-phenyl-1H-indole inhibits the reaction [the compound results in increased detection of temperature stimulus involved in sensory perception of pain], in Foot (PMID 26052038)
- the compound results in increased detection of temperature stimulus involved in sensory perception of pain, in Foot (PMID 26052038)
- ABCC2 protein affects the reaction [hypaconitine inhibits the reaction [the compound results in increased inflammatory response]], in Foot (PMID 33171190)
- ABCC2 protein affects the reaction [mesaconitine inhibits the reaction [the compound results in increased inflammatory response]], in Foot (PMID 33171190)
- ABCG2 protein affects the reaction [hypaconitine inhibits the reaction [the compound results in increased inflammatory response]], in Foot (PMID 33171190)
- ABCG2 protein affects the reaction [mesaconitine inhibits the reaction [the compound results in increased inflammatory response]], in Foot (PMID 33171190)
- the compound results in increased inflammatory response, in Pleural Cavity (PMID 29499192)
- the compound results in increased inflammatory response, in Foot (PMID 33171190)
- Diclofenac inhibits the reaction [the compound results in increased inflammatory response], in Foot (PMID 33171190)
- hypaconitine inhibits the reaction [the compound results in increased inflammatory response], in Foot (PMID 33171190)
- mesaconitine inhibits the reaction [the compound results in increased inflammatory response], in Foot (PMID 33171190)
- the compound results in increased leukocyte chemotaxis involved in inflammatory response, in Peritoneal Cavity (PMID 22446600)
- citronellal inhibits the reaction [the compound results in increased leukocyte chemotaxis involved in inflammatory response], in Peritoneal Cavity (PMID 22446600)
- Dexamethasone inhibits the reaction [the compound results in increased leukocyte chemotaxis involved in inflammatory response], in Peritoneal Cavity (PMID 22446600)
- the compound results in increased leukocyte migration involved in inflammatory response, in Pleural Cavity (PMID 29499192)
- indole-3-guanylhydrazone hydrochloride inhibits the reaction [the compound results in increased leukocyte migration involved in inflammatory response], in Pleural Cavity (PMID 29499192)
- Indomethacin inhibits the reaction [the compound results in increased leukocyte migration involved in inflammatory response], in Pleural Cavity (PMID 29499192)
- the compound results in increased nitric oxide biosynthetic process, in Plasma (PMID 26418808)
- fucoxanthin inhibits the reaction [the compound results in increased nitric oxide biosynthetic process], in Plasma (PMID 26418808)
- the compound affects nitric oxide metabolic process (PMID 26571085)
- [the compound affects nitric oxide metabolic process] which results in increased abundance of Nitric Oxide (PMID 26571085)
- diaoxinxuekang inhibits the reaction [[the compound affects nitric oxide metabolic process] which results in increased abundance of Nitric Oxide] (PMID 26571085)
- the compound results in increased positive regulation of inflammatory response, in Hand (PMID 18981583)
- prosapogenin D methyl ester inhibits the reaction [the compound results in increased positive regulation of inflammatory response], in Hand (PMID 18981583)
- the compound affects prostaglandin metabolic process (PMID 26571085)
- [the compound affects prostaglandin metabolic process] which results in increased abundance of Dinoprostone (PMID 26571085)
- diaoxinxuekang inhibits the reaction [[the compound affects prostaglandin metabolic process] which results in increased abundance of Dinoprostone] (PMID 26571085)
- the compound results in decreased superoxide dismutase activity, in Tissues (PMID 26418808)
- fucoxanthin inhibits the reaction [the compound results in decreased superoxide dismutase activity], in Tissues (PMID 26418808)

Compound: Carrageenan (MeSH D002351)
